PaaX - Enterobacteriales
Enterobacteriales, RegPrecise 3

Biological process: Phenylacetic acid degradation
Effector: Phenylacetyl-CoA
Regulator family: [Other]
Regulator type: Transcription factor
Regulation mode: repressor
Genomes: Klebsiella pneumoniae subsp. pneumoniae MGH 78578 (12 genes); Serratia proteamaculans 568 (12 genes); Escherichia coli str. K-12 substr. MG1655 (12 genes)
Most common sites: TGATTC-(27)-GAATCA, TGATTC-(28)-GAATCA, TGTTAC-(28)-GAATCA, TGATTC-(28)-GTAACA, GAATTC-(28)-GTATCA, TGATAC-(28)-GAATTC

Regulated gene orthologs, most conserved first:
- paaA (Phenylacetic acid degradation protein paaA): 3 of 3 genomes (KPN_01469, Spro_3072, b1388)
- paaB (Phenylacetic acid degradation protein paaB): 3 of 3 genomes (KPN_01470, Spro_3073, b1389)
- paaC (Phenylacetic acid degradation protein paaC): 3 of 3 genomes (KPN_01471, Spro_3074, b1390)
- paaD (Phenylacetic acid degradation protein paaD): 3 of 3 genomes (KPN_01472, Spro_3075, b1391)
- paaE (Probable phenylacetic acid degradation NADH oxidoreductase paaE (EC 1.-.-.-)): 3 of 3 genomes (KPN_01473, Spro_3076, b1392)
- paaF (Probable enoyl-CoA hydratase paaF (EC 4.2.1.17)): 3 of 3 genomes (KPN_01474, Spro_3077, b1393)
- paaG (Probable enoyl-CoA hydratase paaG (EC 4.2.1.17)): 3 of 3 genomes (KPN_01475, Spro_3078, b1394)
- paaH (3-hydroxyacyl-CoA dehydrogenase PaaH (EC 1.1.1.-)): 3 of 3 genomes (KPN_01476, Spro_3079, b1395)
- paaI (Phenylacetic acid degradation protein paaI): 3 of 3 genomes (KPN_01477, Spro_3080, b1396)
- paaJ (Acetyl-CoA acetyltransferase (EC 2.3.1.9); Beta-ketoadipyl CoA thiolase (EC 2.3.1.-)): 3 of 3 genomes (KPN_01478, Spro_3081, b1397)
- paaK (Phenylacetate-coenzyme A ligase (EC 6.2.1.30)): 3 of 3 genomes (KPN_01479, Spro_3082, b1398)
- paaZ (Aldehyde dehydrogenase (EC 1.2.1.3), PaaZ): 3 of 3 genomes (KPN_01468, Spro_3071, b1387)
